Possible Homo sapiens genes, matched automatically to the figure's text: CPT2, LDLR, HMGCR, PCSK9
Possible Mus musculus genes, matched automatically to the figure's text: Ldlr, Hmgcr, Pcsk9

Caption: Cells within the skeletal niche utilize long chain free fatty acids (LCFA) for energy generation via two complimentary cellular catabolic processes of the carnitine shuttle and β-oxidation. (A) Long chain fatty acids (LCFA) destined for adenosine triphosphate (ATP) generation must first be activated and esterified to coenzyme A (CoA) via acyl-CoA synthetase long chain family members (ACSLs), which requires ATP and coenzyme A (CoA) yielding adenosine monophosphate (ANP) and inorganic pyrophosphate (PPi). Following these reactions the ‘carnitine shuttle’ transports fatty acyl groups via carnitine palmitoyltransferase I (CPTI) and II (CPTII), along with carnitine-acylcarnitine translocase (CACT) in to the mitochondria. (B) β-oxidation then utilizes two carbons of acyl-CoA by a series of reactions involving oxidation, hydration and cleavage ultimately generating acetyl-CoA from fatty acyl CoA. In additional to acetyl-CoA that can enter the Krebs cycle, β-oxidation also generates reducing equivalents FADH2 and NADH. Every round of β-oxidation utilizes two carbons (−2C) to generate acetyl-CoA. Additionally cells within the skeletal niche can acquire cholesterol via low density lipoprotein (LDL)-LDL receptor (LDLR) endocytosis or the cholesterol biosynthetic pathway. (C) Circulating LDL particles will interact with LDL receptor (LDLR) on the cell surface which results in LDL-LDLR endocytosis. Within the cell these endosomes will fuse with the lysosome whereby lysosomal acid lipase (LAL) hydrolyzes cholesterol esters (CE) and triacylglycerols (TAGS) to free cholesterol and free fatty acids, respectively, while the LDLR is recycled back to the cell surface. Both sterol regulatory element-binding protein (SREBP) and proprotein convertase subtilisin/kexin type 9 (PCSK9) regulate intracellular cholesterol via modulation of LDLR expression. (D) Endogenous cholesterol biosynthetic pathway which utilizes 2 acetyl CoA molecules to yield acetoacetyl-CoA via acyl-CoA cholesterol acyltransferase (ACAT). The rate limiting step next converts 3-hydroxy-3-methyl-glutaryl-coenzyme A (HMG-CoA) to mevalonate via HMG-CoA reductase (HMGCR). Subsequent steps include isopentyl pyrophosphate (PP), farnesyl PP to squalene. Final stages will include the cyclization of squalene to ultimately form cholesterol. Cholesterol lowering statins impair HMGCR, while anti-resorptive bisphosphonates inhibit farnesyl disphosphate synthase.
Paper: Lipids in the Bone Marrow: An Evolving Perspective. Elizabeth Rendina-Ruedy, et al. Cell Metab. ;31(2):219-231. PMC7004849, F2
Pathway figure: Cells within the skeletal niche utilize long chain free fatty acids (LCFA) for energy generation via two complimentary cellular catabolic processes of the carnitine shuttle and Beta-oxidation
